Organism: Homo sapiens
Type: enzyme
Location: Cytoplasmic
General function: Involved in nucleotide binding
Domains: tRNA-synt_2d (PF01409)

## Associated metabolites
Adenosine monophosphate; L-Phenylalanine; Pyrophosphate; Adenosine triphosphate; Phosphate

## Gene Ontology
Component: intracellular part; cytoplasm; cell part
Function: nucleotide binding; aminoacyl-trna ligase activity; ligase activity, forming aminoacyl-trna and related compounds; ligase activity, forming carbon-oxygen bonds; phenylalanine-trna ligase activity; ligase activity; binding; catalytic activity; nucleoside binding; purine nucleoside binding; adenyl nucleotide binding; adenyl ribonucleotide binding; atp binding; trna binding; nucleic acid binding; rna binding
Process: cellular macromolecule metabolic process; metabolic process; trna aminoacylation for protein translation; phenylalanyl-trna aminoacylation; rna metabolic process; ncrna metabolic process; trna metabolic process; biosynthetic process; trna aminoacylation; macromolecule metabolic process; translation; cellular macromolecule biosynthetic process; macromolecule biosynthetic process

## References
PMID 14702039

Protein: FARSLA protein (gene FARSLA, UniProt Q6IBR2, HMDBP09254); also called SubName: Phenylalanine-tRNA synthetase-like, alpha subunit, isoform CRA_b, SubName: cDNA FLJ34774 fis, clone NT2NE2003309, highly similar to Phenylalanyl-tRNA synthetase alpha chain (EC 6.1.1.20)